Pathway figure: Preclinical evidence and mechanistic insights of ligustilide in ischemic stroke: a systematic review and meta-analysis
Paper: Preclinical evidence and mechanistic insights of ligustilide in ischemic stroke: a systematic review and meta-analysis. Hengtong An, et al. Front Pharmacol. 2025 Nov 21;16(NA). PMC12731248, F14
Candidate Homo sapiens genes, from OCR of the figure and alias matching: TNFRSF1A, TLR1, TLR2, TLR3, TLR4, TLR5, TLR6, TLR7, TLR8, TLR9, TLR10, IKBKB, RELA, SYT1, GORASP1, WNK1, CD40, ARHGEF7, ASCC1, H3P40, NLRP3, STS, PYCARD, TNF, IL1A, IL1B, IL6, IL18

Caption: Inflammatory Pathway Diagram (Legend: DAMPs: Damage-Associated Molecular Patterns; TNFR: Tumor Necrosis Factor Receptor; TLR: Toll-like Receptor; IKKα: IκB Kinase alpha; IKKβ: IκB Kinase beta; NEMO: NF-κB Essential Modulator; IKB: Inhibitor of NF-κB; P65: RelA; P50: NF-κB1; TNF-α: Tumor Necrosis Factor-alpha; IL-1β: Interleukin-1 beta; IL-6: Interleukin-6; NLRP3: NOD-, LRR- and pyrin domain-containing protein 3; Caspase-1: Cysteinyl aspartate specific proteinase 1; ASC: Apoptosis-associated speck-like protein containing a CARD; IL-18: Interleukin-18)
